# GUSTAFSON_MIR472

Organism: Arabidopsis thaliana
Source: PlantGSEA

Predicted targets of miR472 by Gustafson et al. ASRP: The Arabidopsis Small RNA Project Database. Nucleic Acids Res 33, D637-40.

Genes (15):
- AT1G12290 (Disease resistance protein (CC-NBS-LRR class) family)
- AT1G15890 (Disease resistance protein (CC-NBS-LRR class) family)
- AT1G51480 (disease resistance protein (CC-NBS-LRR class) family protein)
- AT1G62630 (Disease resistance protein (CC-NBS-LRR class) family)
- AT1G63360 (Disease resistance protein (CC-NBS-LRR class) family)
- AT4G10780 (LRR and NB-ARC domains-containing disease resistance protein)
- AT4G27190 (NB-ARC domain-containing disease resistance protein)
- AT5G05400 (LRR and NB-ARC domains-containing disease resistance protein)
- AT5G43730 (Disease resistance protein (CC-NBS-LRR class) family)
- AT5G43740 (Disease resistance protein (CC-NBS-LRR class) family)
- AT5G47260 (putative disease resistance protein)
- AT5G63020 (Disease resistance protein (CC-NBS-LRR class) family)
- RFL1 (RPS5-like 1)
- RPS5 (Disease resistance protein (CC-NBS-LRR class) family)
- SUMM2 (LRR and NB-ARC domains-containing disease resistance protein)

Collection: other
